F10 mutation
KEGG variant 2159v1, Homo sapiens
Type: Loss of function
Gene: F10  coagulation factor X

## Variations
- mutations; OmimVar: 613872

## Networks
- Coagulation cascade (nt06514)

## Diseases
- Factor X deficiency (H02257)

## References
- Uprichard J and Perry DJ. Factor X deficiency. Blood Rev 16:97-110 (2002) doi:10.1054/blre.2002.0191
